OSBPL10 (oxysterol binding protein-like 10)
Signalling relations curated in SPIKE. Organism: Homo sapiens.

Upstream: MYC inhibits (-) OSBPL10 by transcription regulation. MYC putative target genes [Zeller 2006, PMID 17093053]